Complex: Smcb-Smcd-PW29 complex
Species: Mus musculus
Database: CORUM
Description: The authors show that overexpression of a PW29-GFP fusion protein in mouse fibroblasts leads to inhibition of proliferation, implicating this protein and its complex with SMC proteins in the control of mitotic cycle progression.
Functions: mitotic cell cycle; chromosome segregation; chromosome
Purification: anti bait coimmunoprecipitation
Reference: PMID 10375619

Subunits (3):
- Rad21 (RAD21 cohesin complex component): Double-strand-break repair protein rad21 homolog 
- Smc1a (structural maintenance of chromosomes 1A): Structural maintenance of chromosomes protein 1A 
- Smc3 (structural maintenance of chromosomes 3): Structural maintenance of chromosomes protein 3
